Left side:
- 3-oxo-(7Z,10Z,13Z)-hexadecatrienoyl-CoA [3-oxo-(7Z,10Z,13Z)-hexadecatrienoyl-CoA(4−)]: CHEBI:233794; formula C37H54N7O18P3S, charge -4; SMILES CC/C=C\C/C=C\C/C=C\CCCC(=O)CC(=O)SCCNC(=O)CCNC(=O)[C@H](O)C(C)(C)COP(=O)([O-])OP(=O)([O-])OC[C@H]1O[C@@H](n2cnc3c(N)ncnc32)[C@H](O)[C@@H]1OP(=O)([O-])[O-]
- CoA [coenzyme A(4−)]: CHEBI:57287; formula C21H32N7O16P3S, charge -4; SMILES CC(C)(COP(=O)([O-])OP(=O)([O-])OC[C@H]1O[C@@H](n2cnc3c(N)ncnc32)[C@H](O)[C@@H]1OP(=O)([O-])[O-])[C@@H](O)C(=O)NCCC(=O)NCCS
Right side:
- (5Z,8Z,11Z)-tetradecatrienoyl-CoA [(5Z,8Z,11Z)-tetradecatrienoyl-CoA(4−)]: CHEBI:233795; formula C35H52N7O17P3S, charge -4; SMILES CC/C=C\C/C=C\C/C=C\CCCC(=O)SCCNC(=O)CCNC(=O)[C@H](O)C(C)(C)COP(=O)([O-])OP(=O)([O-])OC[C@H]1O[C@@H](n2cnc3c(N)ncnc32)[C@H](O)[C@@H]1OP(=O)([O-])[O-]
- acetyl-CoA [acetyl-CoA(4−)]: CHEBI:57288; formula C23H34N7O17P3S, charge -4; SMILES CC(=O)SCCNC(=O)CCNC(=O)[C@H](O)C(C)(C)COP(=O)([O-])OP(=O)([O-])OC[C@H]1O[C@@H](n2cnc3c(N)ncnc32)[C@H](O)[C@@H]1OP(=O)([O-])[O-]
Reaction SMILES (left to right): CC/C=C\C/C=C\C/C=C\CCCC(=O)CC(=O)SCCNC(=O)CCNC(=O)[C@H](O)C(C)(C)COP(=O)([O-])OP(=O)([O-])OC[C@H]1O[C@@H](N2C=NC3=C2N=CN=C3N)[C@H](O)[C@@H]1OP(=O)([O-])[O-].CC(C)(COP(=O)([O-])OP(=O)([O-])OC[C@H]1O[C@@H](N2C=NC3=C2N=CN=C3N)[C@H](O)[C@@H]1OP(=O)([O-])[O-])[C@@H](O)C(=O)NCCC(=O)NCCS>>CC/C=C\C/C=C\C/C=C\CCCC(=O)SCCNC(=O)CCNC(=O)[C@H](O)C(C)(C)COP(=O)([O-])OP(=O)([O-])OC[C@H]1O[C@@H](N2C=NC3=C2N=CN=C3N)[C@H](O)[C@@H]1OP(=O)([O-])[O-].CC(=O)SCCNC(=O)CCNC(=O)[C@H](O)C(C)(C)COP(=O)([O-])OP(=O)([O-])OC[C@H]1O[C@@H](N2C=NC3=C2N=CN=C3N)[C@H](O)[C@@H]1OP(=O)([O-])[O-]
Status: preliminary, chemically balanced.

Enzymes curated in Swiss-Prot (11 proteins, 6 organisms):
- Bos taurus (Bovine): HADHB, Trifunctional enzyme subunit beta, mitochondrial (O46629; physiological direction left-to-right; by similarity)
- Homo sapiens (Human): ACAA1, 3-ketoacyl-CoA thiolase, peroxisomal (P09110; physiological direction left-to-right; curator inference; PMID:2882519); HADHB, Trifunctional enzyme subunit beta, mitochondrial (P55084; physiological direction left-to-right; curator inference; PMID:1550553, PMID:38372965)
- Macaca fascicularis (Crab-eating macaque) (Cynomolgus monkey): HADHB, Trifunctional enzyme subunit beta, mitochondrial (Q8HXX4; physiological direction left-to-right; by similarity)
- Mus musculus (Mouse): Acaa1b, 3-ketoacyl-CoA thiolase B, peroxisomal (Q8VCH0; physiological direction left-to-right; by similarity); Acaa1a, 3-ketoacyl-CoA thiolase A, peroxisomal (Q921H8; physiological direction left-to-right; by similarity); Hadhb, Trifunctional enzyme subunit beta, mitochondrial (Q99JY0; physiological direction left-to-right; by similarity)
- Pan troglodytes (Chimpanzee): HADHB, Trifunctional enzyme subunit beta, mitochondrial (Q5R1W7; physiological direction left-to-right; by similarity)
- Rattus norvegicus (Rat): Acaa1b, 3-ketoacyl-CoA thiolase B, peroxisomal (P07871; physiological direction left-to-right; by similarity); Acaa1a, 3-ketoacyl-CoA thiolase A, peroxisomal (P21775; physiological direction left-to-right; by similarity); Hadhb, Trifunctional enzyme subunit beta, mitochondrial (Q60587; physiological direction left-to-right; by similarity)

Literature: PMID:26474213, PMID:35951481

These participants make up RHEA:84699: 3-oxo-(7Z,10Z,13Z)-hexadecatrienoyl-CoA + CoA = (5Z,8Z,11Z)-tetradecatrienoyl-CoA + acetyl-CoA
Gene Ontology function: GO:0003988 acetyl-CoA C-acyltransferase activity
Comment: Inferred from experimental evidence in parent RHEA:78899.
Specific form of: a long-chain fatty acyl-CoA + acetyl-CoA = a long-chain 3-oxo-fatty acyl-CoA + CoA (RHEA:78899)
